A KEGG ortholog group

Pathways:
- mRNA surveillance pathway (map03015)

Diseases:
- X-linked intellectual developmental disorder (H00480)

Functional classification:
- KEGG Orthology (KO) > Brite Hierarchies > Protein families: genetic information processing > Messenger RNA biogenesis
- Messenger RNA biogenesis > Eukaryotic type > mRNA processing factors > 3' end processing > Cleavage stimulation factor (CSTF) complex
- Messenger RNA biogenesis > Eukaryotic type > mRNA processing factors > 3' end processing > U7-dependent histone pre-mRNA processing factors

This ortholog is cleavage stimulation factor subunit 2.
KEGG ortholog K14407
Symbol: CSTF2, RNA15

Genes in model organisms:
- Homo sapiens (human): CSTF2, CSTF2T
- Mus musculus (house mouse): Cstf2, Cstf2t
- Drosophila melanogaster (fruit fly): CstF64
- Caenorhabditis elegans (nematode): cpf-2
- Saccharomyces cerevisiae (budding yeast): RNA15, PTI1
- Arabidopsis thaliana (thale cress): CSTF64
- Rattus norvegicus (rat): Cstf2t, Cstf2
- Danio rerio (zebrafish): cstf2
- Schizosaccharomyces pombe (fission yeast): rna15
- Oryza sativa japonica (Japanese rice): 4341950, 4349923

References:
- Gross S and Moore C. Five subunits are required for reconstitution of the cleavage and polyadenylation activities of Saccharomyces cerevisiae cleavage factor I. Proc Natl Acad Sci U S A 98:6080-5 (2001) doi:10.1073/pnas.101046598
